EC 4.1.1.83: 4-hydroxyphenylacetate decarboxylase

Reaction catalysed:
- 4-hydroxyphenylacetate + H(+) = 4-methylphenol + CO2
Other names: 4-Hpd; 4-hydroxyphenylacetate carboxy-lyase; p-Hpd; p-hydroxyphenylacetate decarboxylase
Comments:
- The enzyme, from the strict anaerobe Clostridium difficile, can also use (3,4-dihydroxyphenyl)acetate as a substrate, yielding 4-methylcatechol as a product.
- The enzyme is a glycyl radical enzyme.
Class: Lyases (EC 4.-.-.-) > Carbon-carbon lyases (EC 4.1.-.-) > Carboxy-lyases (EC 4.1.1.-)
Rhea reactions: 4-hydroxyphenylacetate + H(+) = 4-methylphenol + CO2 (RHEA:22732); 3,4-dihydroxyphenylacetate + H(+) = 4-methylcatechol + CO2 (RHEA:62556)
Cofactors recorded on its proteins: [4Fe-4S] cluster (5)

Swiss-Prot proteins (10 in 5 organisms):
- Clostridioides difficile (Peptoclostridium difficile): hpdB (Q84F16), hpdC (Q84F15)
- Clostridioides difficile (strain 630) (Peptoclostridium difficile): hpdB (Q18CP5), hpdC (Q18CP4)
- Clostridioides difficile (strain CD196) (Peptoclostridium difficile): hpdB (C9XIS5), hpdC (C9XIS6)
- Clostridioides difficile (strain R20291) (Peptoclostridium difficile): hpdB (C9YHW1), hpdC (C9YHW2)
- Clostridium scatologenes: csdB (Q38HX4), csdC (Q38HX3)
